Cell Envelope Biosynthesis in Escherichia coli ABU 83972
Subsystem of iECABU_c1320, a genome-scale metabolic model of Escherichia coli ABU 83972. It holds 134 reactions and 53 genes.

1. 3-oxoacyl-[acyl-carrier-protein] reductase (n-C4:0), EC 1.1.1.100
   Acetoacetyl-ACP + H+ + NADPH <-> (3R)-3-Hydroxyacyl-[acyl-carrier protein] + NADP+  (cytosol)
   Genes: fabG
   MetaNetX MNXR94950

2. 3-hydroxyacyl-[acyl-carrier-protein] dehydratase (n-C4:0), EC 4.2.1.58
   (3R)-3-Hydroxyacyl-[acyl-carrier protein] -> But-2-enoyl-[acyl-carrier protein] + H2O  (cytosol)
   Genes: fabA or fabZ
   MetaNetX MNXR94885

3. Enoyl-[acyl-carrier-protein] reductase (NADH) (n-C4:0), EC 2.3.1.-
   But-2-enoyl-[acyl-carrier protein] + H+ + NADH -> Butyryl-ACP (n-C4:0ACP) + NAD+  (cytosol)
   Genes: fabI
   MetaNetX MNXR97863

4. 3-oxoacyl-[acyl-carrier-protein] synthase (n-C6:0), EC 2.3.1.86
   Butyryl-ACP (n-C4:0ACP) + H+ + Malonyl-[acyl-carrier protein] -> 3-Oxohexanoyl-[acyl-carrier protein] + Acyl carrier protein + CO2  (cytosol)
   Genes: fabF or fabB
   MetaNetX MNXR94963

5. 3-oxoacyl-[acyl-carrier-protein] reductase (n-C6:0), EC 2.3.1.86, 2.3.1.-, 2.3.1.85, 1.1.1.100
   3-Oxohexanoyl-[acyl-carrier protein] + H+ + NADPH <-> (R)-3-Hydroxyhexanoyl-[acyl-carrier protein] + NADP+  (cytosol)
   Genes: fabG
   KEGG R04953; MetaNetX MNXR94952

6. 3-hydroxyacyl-[acyl-carrier-protein] dehydratase (n-C6:0), EC 2.3.1.85, 4.2.1.58, 2.3.1.86, 4.2.1.59, 2.3.1.-
   (R)-3-Hydroxyhexanoyl-[acyl-carrier protein] -> H2O + Trans-Hex-2-enoyl-[acyl-carrier protein]  (cytosol)
   Genes: fabA or fabZ
   KEGG R04954; MetaNetX MNXR94887

7. Enoyl-[acyl-carrier-protein] reductase (NADH) (n-C6:0), EC 2.3.1.-
   H+ + NADH + Trans-Hex-2-enoyl-[acyl-carrier protein] -> Hexanoyl-ACP (n-C6:0ACP) + NAD+  (cytosol)
   Genes: fabI
   MetaNetX MNXR97865

8. 3-oxoacyl-[acyl-carrier-protein] synthase (n-C8:0), EC 2.3.1.86
   H+ + Hexanoyl-ACP (n-C6:0ACP) + Malonyl-[acyl-carrier protein] -> 3-Oxooctanoyl-[acyl-carrier protein] + Acyl carrier protein + CO2  (cytosol)
   Genes: fabB or fabF
   MetaNetX MNXR94964

9. 3-oxoacyl-[acyl-carrier-protein] reductase (n-C8:0), EC 2.3.1.86, 2.3.1.-, 2.3.1.85, 1.1.1.100
   3-Oxooctanoyl-[acyl-carrier protein] + H+ + NADPH <-> (R)-3-Hydroxyoctanoyl-[acyl-carrier protein] + NADP+  (cytosol)
   Genes: fabG
   KEGG R04536; MetaNetX MNXR94953

10. 3-hydroxyacyl-[acyl-carrier-protein] dehydratase (n-C8:0), EC 2.3.1.85, 4.2.1.58, 2.3.1.86, 4.2.1.61, 4.2.1.59, 2.3.1.-
   (R)-3-Hydroxyoctanoyl-[acyl-carrier protein] -> H2O + Trans-Oct-2-enoyl-[acyl-carrier protein]  (cytosol)
   Genes: fabA or fabZ
   KEGG R04537; MetaNetX MNXR94888

11. Enoyl-[acyl-carrier-protein] reductase (NADH) (n-C8:0), EC 2.3.1.-
   H+ + NADH + Trans-Oct-2-enoyl-[acyl-carrier protein] -> NAD+ + Octanoyl-ACP (n-C8:0ACP)  (cytosol)
   Genes: fabI
   MetaNetX MNXR97867

12. 3-oxoacyl-[acyl-carrier-protein] synthase (n-C10:0), EC 2.3.1.86
   H+ + Malonyl-[acyl-carrier protein] + Octanoyl-ACP (n-C8:0ACP) -> 3-Oxodecanoyl-[acyl-carrier protein] + Acyl carrier protein + CO2  (cytosol)
   Genes: fabB or fabF
   MetaNetX MNXR94954

13. 3-oxoacyl-[acyl-carrier-protein] reductase (n-C10:0), EC 2.3.1.86, 2.3.1.-, 2.3.1.85, 1.1.1.100
   3-Oxodecanoyl-[acyl-carrier protein] + H+ + NADPH <-> (R)-3-Hydroxydecanoyl-[acyl-carrier protein] + NADP+  (cytosol)
   Genes: fabG
   KEGG R04534; MetaNetX MNXR94941

14. 3-hydroxyacyl-[acyl-carrier-protein] dehydratase (n-C10:0), EC 2.3.1.85, 4.2.1.58, 4.2.1.60, 2.3.1.86, 4.2.1.61, 4.2.1.59, 2.3.1.-
   (R)-3-Hydroxydecanoyl-[acyl-carrier protein] -> H2O + Trans-Dec-2-enoyl-[acyl-carrier protein]  (cytosol)
   Genes: fabA or fabZ
   KEGG R04535; MetaNetX MNXR94876

15. Enoyl-[acyl-carrier-protein] reductase (NADH) (n-C10:0), EC 2.3.1.-
   H+ + NADH + Trans-Dec-2-enoyl-[acyl-carrier protein] -> Decanoyl-ACP (n-C10:0ACP) + NAD+  (cytosol)
   Genes: fabI
   MetaNetX MNXR97845

16. 3-oxoacyl-[acyl-carrier-protein] synthase (n-C12:0), EC 2.3.1.86
   Decanoyl-ACP (n-C10:0ACP) + H+ + Malonyl-[acyl-carrier protein] -> 3-Oxododecanoyl-[acyl-carrier protein] + Acyl carrier protein + CO2  (cytosol)
   Genes: fabF or fabB
   MetaNetX MNXR94955

17. 3-oxoacyl-[acyl-carrier-protein] reductase (n-C12:0), EC 2.3.1.86, 2.3.1.-, 2.3.1.85, 1.1.1.100
   3-Oxododecanoyl-[acyl-carrier protein] + H+ + NADPH <-> (R)-3-Hydroxydodecanoyl-[acyl-carrier protein] + NADP+  (cytosol)
   Genes: fabG
   KEGG R04964; MetaNetX MNXR94942

18. 3-hydroxyacyl-[acyl-carrier-protein] dehydratase (n-C12:0), EC 2.3.1.85, 4.2.1.58, 4.2.1.60, 2.3.1.86, 4.2.1.61, 4.2.1.59, 2.3.1.-
   (R)-3-Hydroxydodecanoyl-[acyl-carrier protein] -> H2O + Trans-Dodec-2-enoyl-[acyl-carrier protein]  (cytosol)
   Genes: fabZ or fabA
   KEGG R04965; MetaNetX MNXR94877

19. Enoyl-[acyl-carrier-protein] reductase (NADH) (n-C12:0), EC 2.3.1.-
   H+ + NADH + Trans-Dodec-2-enoyl-[acyl-carrier protein] -> Dodecanoyl-ACP (n-C12:0ACP) + NAD+  (cytosol)
   Genes: fabI
   MetaNetX MNXR97847

20. 3-oxoacyl-[acyl-carrier-protein] synthase (n-C14:0), EC 2.3.1.86
   Dodecanoyl-ACP (n-C12:0ACP) + H+ + Malonyl-[acyl-carrier protein] -> 3-Oxotetradecanoyl-[acyl-carrier protein] + Acyl carrier protein + CO2  (cytosol)
   Genes: fabB or fabF
   MetaNetX MNXR94957

21. 3-oxoacyl-[acyl-carrier-protein] reductase (n-C14:0), EC 2.3.1.86, 2.3.1.-, 2.3.1.85, 1.1.1.100
   3-Oxotetradecanoyl-[acyl-carrier protein] + H+ + NADPH <-> (R)-3-Hydroxytetradecanoyl-[acyl-carrier protein] + NADP+  (cytosol)
   Genes: fabG
   KEGG R04566; MetaNetX MNXR94944

22. 3-hydroxyacyl-[acyl-carrier-protein] dehydratase (n-C14:0), EC 2.3.1.85, 2.3.1.86, 4.2.1.61, 4.2.1.59, 2.3.1.-
   (R)-3-Hydroxytetradecanoyl-[acyl-carrier protein] -> H2O + Trans-Tetradec-2-enoyl-[acyl-carrier protein]  (cytosol)
   Genes: fabA or fabZ
   KEGG R04568; MetaNetX MNXR94879

23. Enoyl-[acyl-carrier-protein] reductase (NADH) (n-C14:0), EC 2.3.1.-
   H+ + NADH + Trans-Tetradec-2-enoyl-[acyl-carrier protein] -> Myristoyl-ACP (n-C14:0ACP) + NAD+  (cytosol)
   Genes: fabI
   MetaNetX MNXR97851

24. 3-oxoacyl-[acyl-carrier-protein] synthase (n-C16:0), EC 2.3.1.86
   H+ + Malonyl-[acyl-carrier protein] + Myristoyl-ACP (n-C14:0ACP) -> 3-Oxohexadecanoyl-[acyl-carrier protein] + Acyl carrier protein + CO2  (cytosol)
   Genes: fabB or fabF
   MetaNetX MNXR94959

25. 3-oxoacyl-[acyl-carrier-protein] reductase (n-C16:0), EC 2.3.1.86, 2.3.1.-, 2.3.1.85, 1.1.1.100
   3-Oxohexadecanoyl-[acyl-carrier protein] + H+ + NADPH <-> R-3-hydroxypalmitoyl-[acyl-carrier protein] + NADP+  (cytosol)
   Genes: fabG
   KEGG R04543; MetaNetX MNXR94946

26. 3-hydroxyacyl-[acyl-carrier-protein] dehydratase (n-C16:0), EC 2.3.1.85, 2.3.1.86, 4.2.1.61, 4.2.1.59, 2.3.1.-
   R-3-hydroxypalmitoyl-[acyl-carrier protein] -> H2O + Trans-Hexadec-2-enoyl-[acyl-carrier protein]  (cytosol)
   Genes: fabA or fabZ
   KEGG R04544; MetaNetX MNXR94881

27. Enoyl-[acyl-carrier-protein] reductase (NADH) (n-C16:0), EC 1.3.1.9
   H+ + NADH + Trans-Hexadec-2-enoyl-[acyl-carrier protein] -> NAD+ + Palmitoyl-ACP (n-C16:0ACP)  (cytosol)
   Genes: fabI
   MetaNetX MNXR97855

28. 3-oxoacyl-[acyl-carrier-protein] synthase (n-C18:0), EC 2.3.1.41
   H+ + Malonyl-[acyl-carrier protein] + Palmitoyl-ACP (n-C16:0ACP) -> 3-Oxooctadecanoyl-[acyl-carrier protein] + Acyl carrier protein + CO2  (cytosol)
   Genes: fabF or fabB
   MetaNetX MNXR94961

29. 3-oxoacyl-[acyl-carrier-protein] reductase (n-C18:0), EC 1.1.1.100
   3-Oxooctadecanoyl-[acyl-carrier protein] + H+ + NADPH <-> (R)-3-Hydroxyoctadecanoyl-[acyl-carrier protein] + NADP+  (cytosol)
   Genes: fabG
   MetaNetX MNXR94948

30. 3-hydroxyacyl-[acyl-carrier-protein] dehydratase (n-C18:0), EC 4.2.1.61, 4.2.1.-, 2.3.1.-
   (R)-3-Hydroxyoctadecanoyl-[acyl-carrier protein] -> H2O + Trans-octadec-2-enoyl-[acyl-carrier protein]  (cytosol)
   Genes: fabA or fabZ
   KEGG R07764; MetaNetX MNXR94883

31. Enoyl-[acyl-carrier-protein] reductase (NADH) (n-C18:0), EC 1.3.1.9
   H+ + NADH + Trans-octadec-2-enoyl-[acyl-carrier protein] -> NAD+ + Octadecanoyl-ACP (n-C18:0ACP)  (cytosol)
   Genes: fabI
   MetaNetX MNXR97859

32. Enoyl-[acyl-carrier-protein] reductase (NADPH) (n-C18:0), EC 1.3.1.10
   H+ + NADPH + Trans-octadec-2-enoyl-[acyl-carrier protein] -> NADP+ + Octadecanoyl-ACP (n-C18:0ACP)  (cytosol)
   Genes: fabI
   MetaNetX MNXR97860

33. Acyl-[acyl-carrier-protein] synthetase (n-C14:0), EC 6.2.1.20
   Acyl carrier protein + ATP + Tetradecanoate (n-C14:0) -> AMP + Myristoyl-ACP (n-C14:0ACP) + Diphosphate  (cytosol)
   Genes: aas and acpP
   MetaNetX MNXR95138

34. Fatty-acyl-ACP hydrolase, EC 3.1.2.14
   H2O + Myristoyl-ACP (n-C14:0ACP) -> Acyl carrier protein + H+ + Tetradecanoate (n-C14:0)  (cytosol)
   Genes: acpH
   MetaNetX MNXR99089

35. Acyl-[acyl-carrier-protein] synthetase  (n-C14:1), EC 6.2.1.20
   Acyl carrier protein + ATP + Tetradecenoate (n-C14:1) -> AMP + Diphosphate + Cis-tetradec-7-enoyl-[acyl-carrier protein] (n-C14:1)  (cytosol)
   Genes: aas and acpP
   MetaNetX MNXR95141

36. 3-oxoacyl-[acyl-carrier-protein] synthase (n-C16:1), EC 2.3.1.41
   H+ + Malonyl-[acyl-carrier protein] + Cis-tetradec-7-enoyl-[acyl-carrier protein] (n-C14:1) -> 3-oxo-cis-palm-9-eoyl-[acyl-carrier protein] + Acyl carrier protein + CO2  (cytosol)
   Genes: fabB
   MetaNetX MNXR94960

37. 3-oxoacyl-[acyl-carrier-protein] reductase (n-C16:1), EC 1.1.1.100
   3-oxo-cis-palm-9-eoyl-[acyl-carrier protein] + H+ + NADPH -> (R)-3-hydroxy-cis-palm-9-eoyl-[acyl-carrier protein] + NADP+  (cytosol)
   Genes: fabG
   MetaNetX MNXR94947

38. 3-hydroxyacyl-[acyl-carrier-protein] dehydratase (n-C16:1), EC 4.2.1.61
   (R)-3-hydroxy-cis-palm-9-eoyl-[acyl-carrier protein] -> H2O + Trans-3-cis-9-palmitoleoyl-[acyl-carrier protein]  (cytosol)
   Genes: fabZ or fabA
   MetaNetX MNXR94882

39. Enoyl-[acyl-carrier-protein] reductase (NADH) (n-C16:1), EC 1.3.1.9
   H+ + NADH + Trans-3-cis-9-palmitoleoyl-[acyl-carrier protein] -> Cis-hexadec-9-enoyl-[acyl-carrier protein] (n-C16:1) + NAD+  (cytosol)
   Genes: fabI
   MetaNetX MNXR97857

40. 3-oxoacyl-[acyl-carrier-protein] synthase (n-C18:1), EC 2.3.1.179
   H+ + Cis-hexadec-9-enoyl-[acyl-carrier protein] (n-C16:1) + Malonyl-[acyl-carrier protein] -> 3-oxo-cis-vacc-11-enoyl-[acyl-carrier protein] + Acyl carrier protein + CO2  (cytosol)
   Genes: fabF
   MetaNetX MNXR94962

41. 3-oxoacyl-[acyl-carrier-protein] reductase (n-C18:1), EC 1.1.1.100
   3-oxo-cis-vacc-11-enoyl-[acyl-carrier protein] + H+ + NADPH -> (R)-3-hydroxy-cis-vacc-11-enoyl-[acyl-carrier protein] + NADP+  (cytosol)
   Genes: fabG
   MetaNetX MNXR94949

42. 3-hydroxyacyl-[acyl-carrier-protein] dehydratase (n-C18:1), EC 4.2.1.61
   (R)-3-hydroxy-cis-vacc-11-enoyl-[acyl-carrier protein] -> H2O + Trans-3-cis-11-vacceoyl-[acyl-carrier protein]  (cytosol)
   Genes: fabA or fabZ
   MetaNetX MNXR94884

43. Enoyl-[acyl-carrier-protein] reductase (NADH) (n-C18:1), EC 1.3.1.9
   H+ + NADH + Trans-3-cis-11-vacceoyl-[acyl-carrier protein] -> NAD+ + Cis-octadec-11-enoyl-[acyl-carrier protein] (n-C18:1)  (cytosol)
   Genes: fabI
   MetaNetX MNXR97861

44. Enoyl-[acyl-carrier-protein] reductase (NADPH) (n-C18:1), EC 1.3.1.10
   H+ + NADPH + Trans-3-cis-11-vacceoyl-[acyl-carrier protein] -> NADP+ + Cis-octadec-11-enoyl-[acyl-carrier protein] (n-C18:1)  (cytosol)
   Genes: fabI
   MetaNetX MNXR97862

45. Acyl-[acyl-carrier-protein] synthetase  (n-C16:0), EC 6.2.1.20
   Acyl carrier protein + ATP + Hexadecanoate (n-C16:0) -> AMP + Palmitoyl-ACP (n-C16:0ACP) + Diphosphate  (cytosol)
   Genes: aas and acpP
   MetaNetX MNXR95142

46. Fatty-acyl-ACP hydrolase, EC 3.1.2.14
   H2O + Palmitoyl-ACP (n-C16:0ACP) -> Acyl carrier protein + H+ + Hexadecanoate (n-C16:0)  (cytosol)
   Genes: acpH
   MetaNetX MNXR99097

47. Acyl-[acyl-carrier-protein] synthetase  (n-C16:1)
   Acyl carrier protein + ATP + Hexadecenoate (n-C16:1) -> AMP + Cis-hexadec-9-enoyl-[acyl-carrier protein] (n-C16:1) + Diphosphate  (cytosol)
   Genes: aas and acpP
   MetaNetX MNXR95143

48. Fatty-acyl-ACP hydrolase, EC 3.1.2.14
   H2O + Cis-hexadec-9-enoyl-[acyl-carrier protein] (n-C16:1) -> Acyl carrier protein + H+ + Hexadecenoate (n-C16:1)  (cytosol)
   Genes: acpH
   MetaNetX MNXR99103

49. Acyl-[acyl-carrier-protein] synthetase  (n-C18:1)
   Acyl carrier protein + ATP + Octadecenoate (n-C18:1) -> AMP + Cis-octadec-11-enoyl-[acyl-carrier protein] (n-C18:1) + Diphosphate  (cytosol)
   Genes: aas and acpP
   MetaNetX MNXR95144

50. Acyl-[acyl-carrier-protein] synthetase  (n-C18:0), EC 6.2.1.20
   Acyl carrier protein + ATP + Octadecanoate (n-C18:0) -> AMP + Octadecanoyl-ACP (n-C18:0ACP) + Diphosphate  (cytosol)
   Genes: aas and acpP
   MetaNetX MNXR95145

51. Acyl-[acyl-carrier-protein] synthetase  (n-C12:0), EC 6.2.1.
   Acyl carrier protein + ATP + Dodecanoate (n-C12:0) -> AMP + Dodecanoyl-ACP (n-C12:0ACP) + Diphosphate  (cytosol)
   Genes: aas and acpP
   MetaNetX MNXR95146

52. Fatty-acyl-ACP hydrolase, EC 3.1.2.21
   Dodecanoyl-ACP (n-C12:0ACP) + H2O -> Acyl carrier protein + Dodecanoate (n-C12:0) + H+  (cytosol)
   Genes: acpH
   MetaNetX MNXR99087

53. Acyl-[acyl-carrier-protein] synthetase  (n-C10:0), EC 6.2.1.20
   Acyl carrier protein + ATP + Decanoate (n-C10:0) -> AMP + Decanoyl-ACP (n-C10:0ACP) + Diphosphate  (cytosol)
   Genes: aas and acpP
   MetaNetX MNXR95147

54. Fatty-acyl-ACP hydrolase, EC 3.1.2.21
   Decanoyl-ACP (n-C10:0ACP) + H2O -> Acyl carrier protein + Decanoate (n-C10:0) + H+  (cytosol)
   Genes: acpH
   MetaNetX MNXR99086

55. Acyl-[acyl-carrier-protein] synthetase  (n-C8:0), EC 6.2.1.
   Acyl carrier protein + ATP + Octanoate (n-C8:0) -> AMP + Octanoyl-ACP (n-C8:0ACP) + Diphosphate  (cytosol)
   Genes: aas and acpP
   MetaNetX MNXR95148

56. Fatty-acyl-ACP hydrolase, EC 3.1.2.21
   H2O + Octanoyl-ACP (n-C8:0ACP) -> Acyl carrier protein + H+ + Octanoate (n-C8:0)  (cytosol)
   Genes: acpH
   MetaNetX MNXR99125

57. Enoyl-[acyl-carrier-protein] reductase (NADPH) (n-C16:1), EC 1.3.1.10
   H+ + NADPH + Trans-3-cis-9-palmitoleoyl-[acyl-carrier protein] -> Cis-hexadec-9-enoyl-[acyl-carrier protein] (n-C16:1) + NADP+  (cytosol)
   Genes: fabI
   MetaNetX MNXR97858

58. Fatty-acyl-ACP hydrolase, EC 3.1.2.14
   H2O + Cis-tetradec-7-enoyl-[acyl-carrier protein] (n-C14:1) -> Acyl carrier protein + H+ + Tetradecenoate (n-C14:1)  (cytosol)
   Genes: acpH
   MetaNetX MNXR99093

59. Enoyl-[acyl-carrier-protein] reductase (NADPH) (n-C16:0), EC 1.3.1.10
   H+ + NADPH + Trans-Hexadec-2-enoyl-[acyl-carrier protein] -> NADP+ + Palmitoyl-ACP (n-C16:0ACP)  (cytosol)
   Genes: fabI
   MetaNetX MNXR97856

60. Enoyl-[acyl-carrier-protein] reductase (NADPH) (n-C14:0), EC 2.3.1.86
   H+ + NADPH + Trans-Tetradec-2-enoyl-[acyl-carrier protein] -> Myristoyl-ACP (n-C14:0ACP) + NADP+  (cytosol)
   Genes: fabI
   MetaNetX MNXR97852

61. Enoyl-[acyl-carrier-protein] reductase (NADPH) (n-C12:0), EC 2.3.1.86
   H+ + NADPH + Trans-Dodec-2-enoyl-[acyl-carrier protein] -> Dodecanoyl-ACP (n-C12:0ACP) + NADP+  (cytosol)
   Genes: fabI
   MetaNetX MNXR97848

62. Enoyl-[acyl-carrier-protein] reductase (NADPH) (n-C10:0), EC 2.3.1.86
   H+ + NADPH + Trans-Dec-2-enoyl-[acyl-carrier protein] -> Decanoyl-ACP (n-C10:0ACP) + NADP+  (cytosol)
   Genes: fabI
   MetaNetX MNXR97846

63. Trans-2-decenoyl-ACP isomerase
   Trans-Dec-2-enoyl-[acyl-carrier protein] <-> Cis-dec-3-enoyl-[acyl-carrier protein] (n-C10:1)  (cytosol)
   Genes: fabA
   MetaNetX MNXR104659

64. 3-oxoacyl-[acyl-carrier-protein] synthase (n-C12:1), EC 2.3.1.41
   Cis-dec-3-enoyl-[acyl-carrier protein] (n-C10:1) + H+ + Malonyl-[acyl-carrier protein] -> 3-oxo-cis-dodec-5-enoyl-[acyl-carrier protein] + Acyl carrier protein + CO2  (cytosol)
   Genes: fabB
   MetaNetX MNXR94956

65. 3-oxoacyl-[acyl-carrier-protein] reductase (n-C12:1), EC 1.1.1.100
   3-oxo-cis-dodec-5-enoyl-[acyl-carrier protein] + H+ + NADPH -> (R)-3-hydroxy-cis-dodec-5-enoyl-[acyl-carrier protein] + NADP+  (cytosol)
   Genes: fabG
   MetaNetX MNXR94943

66. 3-hydroxyacyl-[acyl-carrier-protein] dehydratase (n-C12:1), EC 4.2.1.61
   (R)-3-hydroxy-cis-dodec-5-enoyl-[acyl-carrier protein] -> H2O + Trans-3-cis-5-dodecenoyl-[acyl-carrier protein]  (cytosol)
   Genes: fabZ or fabA
   MetaNetX MNXR94878

67. Enoyl-[acyl-carrier-protein] reductase (NADH) (n-C12:1), EC 1.3.1.9
   H+ + NADH + Trans-3-cis-5-dodecenoyl-[acyl-carrier protein] -> Cis-dodec-5-enoyl-[acyl-carrier protein] (n-C12:1) + NAD+  (cytosol)
   Genes: fabI
   MetaNetX MNXR97849

68. 3-oxoacyl-[acyl-carrier-protein] synthase (n-C14:1), EC 2.3.1.41
   Cis-dodec-5-enoyl-[acyl-carrier protein] (n-C12:1) + H+ + Malonyl-[acyl-carrier protein] -> 3-oxo-cis-myristol-7-eoyl-[acyl-carrier protein] + Acyl carrier protein + CO2  (cytosol)
   Genes: fabB
   MetaNetX MNXR94958

69. 3-oxoacyl-[acyl-carrier-protein] reductase (n-C14:1), EC 1.1.1.100
   3-oxo-cis-myristol-7-eoyl-[acyl-carrier protein] + H+ + NADPH -> (R)-3-hydroxy-cis-myristol-7-eoyl-[acyl-carrier protein] + NADP+  (cytosol)
   Genes: fabG
   MetaNetX MNXR94945

70. 3-hydroxyacyl-[acyl-carrier-protein] dehydratase (n-C14:1), EC 4.2.1.61
   (R)-3-hydroxy-cis-myristol-7-eoyl-[acyl-carrier protein] -> H2O + Trans-3-cis-7-myristoleoyl-[acyl-carrier protein]  (cytosol)
   Genes: fabA or fabZ
   MetaNetX MNXR94880

71. Enoyl-[acyl-carrier-protein] reductase (NADH) (n-C14:1), EC 1.3.1.9
   H+ + NADH + Trans-3-cis-7-myristoleoyl-[acyl-carrier protein] -> NAD+ + Cis-tetradec-7-enoyl-[acyl-carrier protein] (n-C14:1)  (cytosol)
   Genes: fabI
   MetaNetX MNXR97853

72. Enoyl-[acyl-carrier-protein] reductase (NADPH) (n-C14:1), EC 1.3.1.10
   H+ + NADPH + Trans-3-cis-7-myristoleoyl-[acyl-carrier protein] -> NADP+ + Cis-tetradec-7-enoyl-[acyl-carrier protein] (n-C14:1)  (cytosol)
   Genes: fabI
   MetaNetX MNXR97854

73. Enoyl-[acyl-carrier-protein] reductase (NADPH) (n-C12:1), EC 1.3.1.10
   H+ + NADPH + Trans-3-cis-5-dodecenoyl-[acyl-carrier protein] -> Cis-dodec-5-enoyl-[acyl-carrier protein] (n-C12:1) + NADP+  (cytosol)
   Genes: fabI
   MetaNetX MNXR97850

74. Enoyl-[acyl-carrier-protein] reductase (NADPH) (n-C8:0), EC 2.3.1.86
   H+ + NADPH + Trans-Oct-2-enoyl-[acyl-carrier protein] -> NADP+ + Octanoyl-ACP (n-C8:0ACP)  (cytosol)
   Genes: fabI
   MetaNetX MNXR97868

75. Enoyl-[acyl-carrier-protein] reductase (NADPH) (n-C6:0), EC 2.3.1.86
   H+ + NADPH + Trans-Hex-2-enoyl-[acyl-carrier protein] -> Hexanoyl-ACP (n-C6:0ACP) + NADP+  (cytosol)
   Genes: fabI
   MetaNetX MNXR97866

76. Enoyl-[acyl-carrier-protein] reductase (NADPH) (n-C4:0), EC 2.3.1.86
   But-2-enoyl-[acyl-carrier protein] + H+ + NADPH -> Butyryl-ACP (n-C4:0ACP) + NADP+  (cytosol)
   Genes: fabI
   MetaNetX MNXR97864

77. D-alanine-D-alanine ligase (reversible), EC 6.3.2.4
   2 D-Alanine + ATP <-> ADP + D-Alanyl-D-alanine + H+ + Phosphate  (cytosol)
   Genes: ddlA or ddlB
   Rhea 11226, 11224; KEGG R01150; MetaNetX MNXR95678

78. UDP-N-acetylmuramoyl-L-alanyl-D-glutamyl-meso-2,6-diaminopimeloyl-D-alanyl-D-alanine synthetase, EC 6.3.2.10
   D-Alanyl-D-alanine + ATP + UDP-N-acetylmuramoyl-L-alanyl-D-gamma-glutamyl-meso-2,6-diaminopimelate -> ADP + H+ + Phosphate + UDP-N-acetylmuramoyl-L-alanyl-D-glutamyl-meso-2,6-diaminopimeloyl-D-alanyl-D-alanine  (cytosol)
   Genes: murF
   MetaNetX MNXR105094

79. Phospho-N-acetylmuramoyl-pentapeptide-transferase (meso-2,6-diaminopimelate), EC 2.7.8.13
   Undecaprenyl phosphate + UDP-N-acetylmuramoyl-L-alanyl-D-glutamyl-meso-2,6-diaminopimeloyl-D-alanyl-D-alanine -> Undecaprenyl-diphospho-N-acetylmuramoyl-L-alanyl-D-glutamyl-meso-2,6-diaminopimeloyl-D-alanyl-D-alanine + UMP  (cytosol)
   Genes: mraY
   MetaNetX MNXR102373

80. UDP-N-acetylglucosamine-N-acetylmuramyl-(pentapeptide)pyrophosphoryl-undecaprenol N-acetylglucosamine transferase, EC 2.4.1.227
   UDP-N-acetyl-D-glucosamine + Undecaprenyl-diphospho-N-acetylmuramoyl-L-alanyl-D-glutamyl-meso-2,6-diaminopimeloyl-D-alanyl-D-alanine -> H+ + Undecaprenyl-diphospho-N-acetylmuramoyl-(N-acetylglucosamine)-L-ala-D-glu-meso-2,6-diaminopimeloyl-D-ala-D-ala + UDP  (cytosol)
   Genes: murG
   Rhea 31228, 31227; KEGG R05032, R06174; MetaNetX MNXR139325

81. Ethanolamine ammonia-lyase, EC 4.3.1.7
   Ethanolamine -> Acetaldehyde + Ammonium  (cytosol)
   Genes: eutC and eutB
   Rhea 15313, 15314; KEGG R00749; MetaNetX MNXR97968

82. Fatty-acid-CoA ligase (decanoate transport via vectoral Co-A coupling)
   ATP [cytosol] + CoA [cytosol] + Decanoate (n-C10:0) [periplasm] + H+ [periplasm] -> AMP [cytosol] + Decanoyl-CoA (n-C10:0CoA) [cytosol] + H+ [cytosol] + Diphosphate [cytosol]
   Genes: fadD or ydiD
   MetaNetX MNXR99142

83. Fatty-acid-CoA thioesterase (decanoate), EC 3.1.2.2
   Decanoyl-CoA (n-C10:0CoA) + H2O -> CoA + Decanoate (n-C10:0) + H+  (cytosol)
   Genes: tesB
   MetaNetX MNXR99127

84. Fatty-acid-CoA ligase (dodecanoate transport via vectoral Co-A coupling)
   ATP [cytosol] + CoA [cytosol] + Dodecanoate (n-C12:0) [periplasm] + H+ [periplasm] -> AMP [cytosol] + Dodecanoyl-CoA (n-C12:0CoA) [cytosol] + H+ [cytosol] + Diphosphate [cytosol]
   Genes: ydiD or fadD
   MetaNetX MNXR99144

85. Fatty-acid-CoA thioesterase (dodecanoate), EC 3.1.2.2
   Dodecanoyl-CoA (n-C12:0CoA) + H2O -> CoA + Dodecanoate (n-C12:0) + H+  (cytosol)
   Genes: tesB
   MetaNetX MNXR99128

86. Fatty-acid-CoA ligase (tetradecanoate transport via vectoral Co-A coupling)
   ATP [cytosol] + CoA [cytosol] + H+ [periplasm] + Tetradecanoate (n-C14:0) [periplasm] -> AMP [cytosol] + H+ [cytosol] + Diphosphate [cytosol] + Tetradecanoyl-CoA (n-C14:0CoA) [cytosol]
   Genes: ydiD or fadD
   MetaNetX MNXR99147

87. Fatty-acid-CoA thioesterase (tetradecanoate), EC 3.1.2.2
   H2O + Tetradecanoyl-CoA (n-C14:0CoA) -> CoA + H+ + Tetradecanoate (n-C14:0)  (cytosol)
   Genes: tesB
   MetaNetX MNXR99129

88. Fatty-acid-CoA ligase (tetradecenoate transport via vectoral Co-A coupling)
   ATP [cytosol] + CoA [cytosol] + H+ [periplasm] + Tetradecenoate (n-C14:1) [periplasm] -> AMP [cytosol] + H+ [cytosol] + Diphosphate [cytosol] + Tetradecenoyl-CoA (n-C14:1CoA) [cytosol]
   Genes: ydiD or fadD
   MetaNetX MNXR99149

89. Fatty-acid-CoA thioesterase (tetradecenoate)
   H2O + Tetradecenoyl-CoA (n-C14:1CoA) -> CoA + H+ + Tetradecenoate (n-C14:1)  (cytosol)
   Genes: tesB
   MetaNetX MNXR99130

90. Fatty-acid-CoA ligase (hexadecanoate transport via vectoral Co-A coupling)
   ATP [cytosol] + CoA [cytosol] + H+ [periplasm] + Hexadecanoate (n-C16:0) [periplasm] -> AMP [cytosol] + H+ [cytosol] + Palmitoyl-CoA (n-C16:0CoA) [cytosol] + Diphosphate [cytosol]
   Genes: ydiD or fadD
   Rhea 51716, 51719; MetaNetX MNXR99155

91. Fatty-acid-CoA thioesterase (hexadecanoate), EC 3.1.2.22, 3.1.2.2
   H2O + Palmitoyl-CoA (n-C16:0CoA) -> CoA + H+ + Hexadecanoate (n-C16:0)  (cytosol)
   Genes: tesB
   Rhea 16648, 16645; KEGG R01274; MetaNetX MNXR99131

92. Fatty-acid-CoA ligase (hexadecenoate transport via vectoral Co-A coupling)
   ATP [cytosol] + CoA [cytosol] + H+ [periplasm] + Hexadecenoate (n-C16:1) [periplasm] -> AMP [cytosol] + H+ [cytosol] + Hexadecenoyl-CoA (n-C16:1CoA) [cytosol] + Diphosphate [cytosol]
   Genes: fadD or ydiD
   MetaNetX MNXR99158

93. Fatty-acid-CoA thioesterase (hexadecenoate)
   H2O + Hexadecenoyl-CoA (n-C16:1CoA) -> CoA + H+ + Hexadecenoate (n-C16:1)  (cytosol)
   Genes: tesB
   MetaNetX MNXR99132

94. Fatty-acid-CoA ligase (octadecanoate transport via vectoral Co-A coupling)
   ATP [cytosol] + CoA [cytosol] + H+ [periplasm] + Octadecanoate (n-C18:0) [periplasm] -> AMP [cytosol] + H+ [cytosol] + Diphosphate [cytosol] + Stearoyl-CoA (n-C18:0CoA) [cytosol]
   Genes: ydiD or fadD
   Rhea 51723, 51720; MetaNetX MNXR99167

95. Fatty-acid-CoA thioesterase (octadecanoate), EC 3.1.2.2
   H2O + Stearoyl-CoA (n-C18:0CoA) -> CoA + H+ + Octadecanoate (n-C18:0)  (cytosol)
   Genes: tesB
   Rhea 30142, 30140; KEGG R08174; MetaNetX MNXR99133

96. Fatty-acid-CoA ligase (octadecenoate transport via vectoral Co-A coupling)
   ATP [cytosol] + CoA [cytosol] + H+ [periplasm] + Octadecenoate (n-C18:1) [periplasm] -> AMP [cytosol] + H+ [cytosol] + Octadecenoyl-CoA (n-C18:1CoA) [cytosol] + Diphosphate [cytosol]
   Genes: fadD or ydiD
   MetaNetX MNXR99173

97. Fatty-acid-CoA thioesterase (octadecenoate)
   H2O + Octadecenoyl-CoA (n-C18:1CoA) -> CoA + H+ + Octadecenoate (n-C18:1)  (cytosol)
   Genes: tesB
   MetaNetX MNXR99134

98. Fatty-acid-CoA ligase (hexanoate transport via vectoral Co-A coupling)
   ATP [cytosol] + CoA [cytosol] + H+ [periplasm] + Hexanoate (n-C6:0) [periplasm] -> AMP [cytosol] + H+ [cytosol] + Hexanoyl-CoA (n-C6:0CoA) [cytosol] + Diphosphate [cytosol]
   Genes: fadD or ydiD
   MetaNetX MNXR99204

99. Fatty-acid-CoA thioesterase (hexanoate)
   H2O + Hexanoyl-CoA (n-C6:0CoA) -> CoA + H+ + Hexanoate (n-C6:0)  (cytosol)
   Genes: tesB
   MetaNetX MNXR99139

100. Fatty-acid-CoA ligase (octanoate transport via vectoral Co-A coupling)
   ATP [cytosol] + CoA [cytosol] + H+ [periplasm] + Octanoate (n-C8:0) [periplasm] -> AMP [cytosol] + H+ [cytosol] + Octanoyl-CoA (n-C8:0CoA) [cytosol] + Diphosphate [cytosol]
   Genes: fadD or ydiD
   Rhea 51824, 51825; MetaNetX MNXR99206

101. Fatty-acid-CoA thioesterase (octanoate)
   H2O + Octanoyl-CoA (n-C8:0CoA) -> CoA + H+ + Octanoate (n-C8:0)  (cytosol)
   Genes: tesB
   Rhea 30143, 30144; MetaNetX MNXR99140

102. Glucosamine-1-phosphate N-acetyltransferase, EC 2.3.1.4, 2.3.1.157
   Acetyl-CoA + D-Glucosamine 1-phosphate -> N-Acetyl-D-glucosamine 1-phosphate + CoA + H+  (cytosol)
   Genes: glmU
   MetaNetX MNXR99841

103. UDP-N-acetylglucosamine diphosphorylase, EC 2.7.7.23
   N-Acetyl-D-glucosamine 1-phosphate + H+ + UTP -> Diphosphate + UDP-N-acetyl-D-glucosamine  (cytosol)
   Genes: glmU
   MetaNetX MNXR105033

104. UDP-N-acetylglucosamine:undecaprenylphosphate N-acetylglucosamine -1-phosphate transferase
   UDP-N-acetyl-D-glucosamine + Undecaprenyl phosphate -> UMP + Undecaprenyl diphospho N-acetyl-glucosamine  (cytosol)
   Genes: rfe
   MetaNetX MNXR95251

105. UDP-N-acetyl-D-mannosaminuronic acid transferase, EC 2.4.1.180
   UDP-N-acetyl-D-mannosaminouronate + Undecaprenyl diphospho N-acetyl-glucosamine -> H+ + UDP + Undecaprenyl-diphospho-N-acetylglucosamine-N-acetylmannosaminuronate  (cytosol)
   Genes: rffM
   Rhea 28367, 28369; KEGG R04477; MetaNetX MNXR95274

106. DTDP-N-4-acetamido-4,6-dideoxy-D-galactose transferase, EC 2.4.1.325
   DTDP-4-acetamido-4,6-dideoxy-D-galactose + Undecaprenyl-diphospho-N-acetylglucosamine-N-acetylmannosaminuronate -> DTDP + H+ + Undecaprenyl-diphospho N-acetylglucosamine-N-acetylmannosaminuronate-N-acetamido-4,6-dideoxy-D-galactose  (cytosol)
   Genes: rffT
   MetaNetX MNXR95151

107. UDP-N-acetylglucosamine 2-epimerase, EC 5.1.3.14
   UDP-N-acetyl-D-glucosamine <-> UDP-N-acetyl-D-mannosamine  (cytosol)
   Genes: rffE
   Rhea 17214, 17215; KEGG R00420; MetaNetX MNXR141025

108. UDP-N-acetyl-D-mannosamine oxidoreductase, EC 1.1.1.336
   H2O + 2 NAD+ + UDP-N-acetyl-D-mannosamine -> 3 H+ + 2 NADH + UDP-N-acetyl-D-mannosaminouronate  (cytosol)
   Genes: rffD
   Rhea 25782, 25780; KEGG R03317; MetaNetX MNXR141283

109. UDP-N-acetylglucosamine 1-carboxyvinyltransferase, EC 2.5.1.7
   Phosphoenolpyruvate + UDP-N-acetyl-D-glucosamine -> Phosphate + UDP-N-acetyl-3-O-(1-carboxyvinyl)-D-glucosamine  (cytosol)
   Genes: murA
   Rhea 18681, 18682; KEGG R00660; MetaNetX MNXR105032

110. UDP-N-acetylenolpyruvoylglucosamine reductase, EC 1.3.1.98
   H+ + NADPH + UDP-N-acetyl-3-O-(1-carboxyvinyl)-D-glucosamine -> NADP+ + UDP-N-acetylmuramate  (cytosol)
   Genes: murB
   Rhea 12251, 12250; KEGG R03192; MetaNetX MNXR141027

111. UDP-N-acetylmuramoyl-L-alanine synthetase, EC 6.3.2.8
   L-Alanine + ATP + UDP-N-acetylmuramate -> ADP + H+ + Phosphate + UDP-N-acetylmuramoyl-L-alanine  (cytosol)
   Genes: murC
   Rhea 23372, 23374; KEGG R03193; MetaNetX MNXR141024

112. UDP-N-acetylmuramoyl-L-alanyl-D-glutamate synthetase, EC 6.3.2.9
   ATP + D-Glutamate + UDP-N-acetylmuramoyl-L-alanine -> ADP + H+ + Phosphate + UDP-N-acetylmuramoyl-L-alanyl-D-glutamate  (cytosol)
   Genes: murD
   Rhea 16430, 16429; KEGG R02783; MetaNetX MNXR105038

113. UDP-N-acetylmuramoyl-L-alanyl-D-glutamyl-meso-2,6-diaminopimelate synthetase, EC 6.3.2.13
   Meso-2,6-Diaminoheptanedioate + ATP + UDP-N-acetylmuramoyl-L-alanyl-D-glutamate -> ADP + H+ + Phosphate + UDP-N-acetylmuramoyl-L-alanyl-D-gamma-glutamyl-meso-2,6-diaminopimelate  (cytosol)
   Genes: murE
   MetaNetX MNXR105013

114. Glucose-1-phosphate thymidylyltransferase, EC 2.7.7.24
   DTTP + D-Glucose 1-phosphate + H+ -> DTDPglucose + Diphosphate  (cytosol)
   Genes: rmlA or rffH
   Rhea 15226, 15227; KEGG R02328; MetaNetX MNXR99846

115. DTDPglucose 4,6-dehydratase, EC 4.2.1.46
   DTDPglucose -> DTDP-4-dehydro-6-deoxy-D-glucose + H2O  (cytosol)
   Genes: rffG or rmlB
   Rhea 17221, 17222; KEGG R06513; MetaNetX MNXR104761

116. DTDP-4-amino-4,6-dideoxy-D-glucose transaminase, EC 2.6.1.59
   DTDP-4-dehydro-6-deoxy-D-glucose + L-Glutamate -> 2-Oxoglutarate + DTDP-4-amino-4,6-dideoxy-D-galactose  (cytosol)
   Genes: rffA
   Rhea 28633, 28632; KEGG R04438; MetaNetX MNXR104758

117. DTDP-4-amino-4,6-dideoxy-D-glucose acetyltransferase, EC 2.3.1.210
   Acetyl-CoA + DTDP-4-amino-4,6-dideoxy-D-galactose -> CoA + DTDP-4-acetamido-4,6-dideoxy-D-galactose + H+  (cytosol)
   Genes: rffC
   Rhea 34445, 34443; KEGG R10142; MetaNetX MNXR104757

118. DTDP-4-dehydrorhamnose 3,5-epimerase, EC 5.1.3.13
   DTDP-4-dehydro-6-deoxy-D-glucose -> DTDP-4-dehydro-6-deoxy-L-mannose  (cytosol)
   Genes: rmlC
   Rhea 16970, 16969; KEGG R06514; MetaNetX MNXR104759

119. DTDP-4-dehydrorhamnose reductase, EC 1.1.1.133
   DTDP-4-dehydro-6-deoxy-L-mannose + H+ + NADPH -> DTDP-L-rhamnose + NADP+  (cytosol)
   Genes: rmlD
   Rhea 21796, 21797; KEGG R02777; MetaNetX MNXR104760

120. UTP-glucose-1-phosphate uridylyltransferase (irreversible), EC 2.7.7.9, 2.7.7.64
   D-Glucose 1-phosphate + H+ + UTP -> Diphosphate + UDPglucose  (cytosol)
   Genes: galU
   Rhea 19889, 19892; KEGG R00289; MetaNetX MNXR143121

121. UDPglucose 6-dehydrogenase, EC 1.1.1.22
   H2O + 2 NAD+ + UDPglucose -> 3 H+ + 2 NADH + UDP-D-glucuronate  (cytosol)
   Genes: ugd
   Rhea 23598, 23599; KEGG R00286; MetaNetX MNXR141783

122. Glutamine-fructose-6-phosphate transaminase, EC 2.6.1.16
   D-Fructose 6-phosphate + L-Glutamine -> D-Glucosamine 6-phosphate + L-Glutamate  (cytosol)
   Genes: glmS
   MetaNetX MNXR100107

123. Phosphoglucosamine mutase, EC 5.4.2.10
   D-Glucosamine 1-phosphate <-> D-Glucosamine 6-phosphate  (cytosol)
   Genes: glmM
   Rhea 23427, 23425; KEGG R02060; MetaNetX MNXR102526

124. Glutamate racemase, EC 5.1.1.3
   D-Glutamate <-> L-Glutamate  (cytosol)
   Genes: murI
   Rhea 12813, 12814; KEGG R00260; MetaNetX MNXR100288

125. Myo-inositol 1-phosphatase, EC 3.1.3.25
   H2O + 1D-myo-Inositol 1-phosphate -> Myo-Inositol + Phosphate  (cytosol)
   Genes: suhB
   Rhea 27670, 27671; KEGG R01185; MetaNetX MNXR101570

126. Undecaprenyl-diphosphatase
   H2O + Undecaprenyl diphosphate -> H+ + Phosphate + Undecaprenyl phosphate  (cytosol)
   Genes: ybjG or pgpB or bacA
   Rhea 17069, 17070; MetaNetX MNXR105042

127. Undecaprenyl phosphate 4-amino-4-deoxy L-arabinose synthase
   Undecaprenyl phosphate + Uridine 5''-diphospho-{beta}-4-deoxy-4-amino-L-arabinose -> Undecaprenyl phosphate-4-amino-4-deoxy-L-arabinose + UDP  (cytosol)
   Genes: arnC
   MetaNetX MNXR105134

128. Undecaprenyl-diphosphatase (periplasm)
   H2O + Undecaprenyl diphosphate -> H+ + Phosphate + Undecaprenyl phosphate  (periplasm)
   Genes: pgpB or bacA or ybjG
   Rhea 17069, 17070; MetaNetX MNXR105042

129. GDP-4-dehydro-6-deoxy-D-mannose epimerase, EC 5
   GDP-4-dehydro-6-deoxy-D-mannose -> GDP-4-oxo-L-fucose  (cytosol)
   Genes: wcaG
   MetaNetX MNXR100087

130. GDP-4-oxo-L-fucose reductase, EC 1.1.1.271
   GDP-4-oxo-L-fucose + H+ + NADPH -> GDP-L-fucose + NADP+  (cytosol)
   Genes: wcaG
   MetaNetX MNXR100393

131. GDP-mannose mannosyl hydrolase
   GDP-D-mannose + H2O -> GDP + H+ + D-Mannose  (cytosol)
   Genes: wcaH
   Rhea 28102, 28104; MetaNetX MNXR100091

132. GDP-mannose phyrophosphatase, EC 3.6.1.-, 3.6.1.21
   GDP-D-mannose + H2O -> GMP + 2 H+ + D-Mannose 1-phosphate  (cytosol)
   Genes: yffH
   Rhea 27981, 27980; KEGG R00881; MetaNetX MNXR100092

133. Mannose-1-phosphate guanylyltransferase (GDP), EC 2.7.7.22
   GDP + H+ + D-Mannose 1-phosphate -> GDP-D-mannose + Phosphate  (cytosol)
   Genes: cpsB
   Rhea 12906, 12908; KEGG R00883; MetaNetX MNXR101376

134. GDP-D-mannose dehydratase, EC 4.2.1.47
   GDP-D-mannose -> GDP-4-dehydro-6-deoxy-D-mannose + H2O  (cytosol)
   Genes: gmd
   Rhea 23823, 23822; KEGG R00888; MetaNetX MNXR100377